Organism: Homo sapiens

Ligands in cell-cell communication lists:
CCL28 (MEC / CCK1): listed by Kirouac 2010

Receptor: CCR 3/10